Visual cycle
Organism: Homo sapiens. WikiPathways WP5534.
Classified as: compound eye cone cell; retinal pigment epithelial cell; retinoid cycle metabolic pathway; retinal rod cell

The visual cycle, also known as the retinoid cycle metabolic pathway, regenerates vitamin A derived chromophore 11-cis retinal.  This enables visual phototransduction response to light.

Inspired by rgd.mcw.edu/rgdweb/pathway/pathwayRecord.html?acc_id=PW:0001005.

Steps of the pathway (the order is not curated; it follows the arrows of the diagram):
1. ATP leads to ADP (catalysed by ABCA4)
2. ABCA4 binds All-trans retinal
3. All-trans retinal leads to All-trans retinol (catalysed by (RDH12, RDH8))
4. All-trans retinol leads to Retinyl ester (catalysed by LRAT)
5. Retinyl ester leads to 11-cis retinol (catalysed by RPE65)
6. 11-cis retinol leads to 11-cis retinal (catalysed by (RDH10, RDH5, RDH11))
7. 11-cis retinal leads to All-trans retinal (catalysed by OPN1SW:RHO complex, OPN1MW:RHO complex, OPN1LW:RHO complex, Light)
8. NADPH leads to NADP+ (catalysed by (RDH12, RDH8))
9. RLBP1 binds 11-cis retinal
10. RBP3 binds All-trans retinol
11. RBP1 binds All-trans retinol
12. NAD+ leads to NADH (catalysed by (RDH10, RDH5, RDH11))
13. Phosphatidylcholine binds LRAT

Gene products (15): RDH12, RBP3, LRAT, RDH10, RDH5, RLBP1, RDH8, RBP1, RPE65, RDH11, OPN1SW, RHO, OPN1MW, OPN1LW, ABCA4

Small molecules: NADPH (CHEBI:16474), NADP+ (CHEBI:18009), All-trans retinol (CHEBI:17336), Phosphatidylcholine (CHEBI:64482), Retinyl ester (CHEBI:16179), 11-cis retinol (CHEBI:16302), NAD+ (CHEBI:15846), NADH (CHEBI:16908), 11-cis retinal (CHEBI:16066), All-trans retinal (CHEBI:17898), ADP (CHEBI:16761), ATP (CHEBI:15422)

Linked pathways: Visual phototransduction pathway
Diagram labels: Photoreceptor cell; Retinal pigment epithelial cell; Retinol dehydrogenase
References:
- Pollock NL et al. (2011) The lipid translocase, ABCA4: seeing is believing. FEBS J. PMID 21554544
- Bray JE et al. (2009) The human short-chain dehydrogenase/reductase (SDR) superfamily: a bioinformatics summary. Chem Biol Interact. PMID 19061874
- Takahashi Y et al. (2006) The roles of three palmitoylation sites of RPE65 in its membrane association and isomerohydrolase activity. Invest Ophthalmol Vis Sci. PMID 17122102
- Wang JS et al. (2011) The cone-specific visual cycle. Prog Retin Eye Res. PMID 21111842
- Persson B et al. (2003) Coenzyme-based functional assignments of short-chain dehydrogenases/reductases (SDRs). Chem Biol Interact. PMID 12604213
- Jörnvall H et al. (2010) Superfamilies SDR and MDR: from early ancestry to present forms. Emergence of three lines, a Zn-metalloenzyme, and distinct variabilities. Biochem Biophys Res Commun. PMID 20494124
- von Lintig J (2012) Metabolism of carotenoids and retinoids related to vision. J Biol Chem. PMID 22074927
- von Lintig J et al. (2010) The biochemical and structural basis for trans-to-cis isomerization of retinoids in the chemistry of vision. Trends Biochem Sci. PMID 20188572
- Haeseleer F et al. (2002) Dual-substrate specificity short chain retinol dehydrogenases from the vertebrate retina. J Biol Chem. PMID 12226107
- Kiser PD et al. (2010) Membrane-binding and enzymatic properties of RPE65. Prog Retin Eye Res. PMID 20304090
- Kiser PD et al. (2012) Key enzymes of the retinoid (visual) cycle in vertebrate retina. Biochim Biophys Acta. PMID 21447403